Pathway figure: Comparative Transcriptome Analysis Reveals Coordinated Transcriptional Regulation of Central and Secondary Metabolism in the Trichomes of Cannabis Cultivars
Paper: Comparative Transcriptome Analysis Reveals Coordinated Transcriptional Regulation of Central and Secondary Metabolism in the Trichomes of Cannabis Cultivars. Hock Chuan Yeo, et al. Int J Mol Sci. 2022 Aug;23(15):8310. PMC9368916, F3
Possible Homo sapiens genes, matched automatically to the figure's text: LOX, KLHL27, MVD, GAS1

Caption: Distinct mode of transcriptional regulation for secondary metabolite biosynthetic pathways. (a) M-D plot of DEGs (trichomes versus stem tissue) in the MEP, MVA, hexanoate, and cannabinoid pathways, with corresponding enzyme names being similarly color-coded in the pathway schematic on the left. The numbers inside brackets indicate the numbers of DEGs. Note that the black arrow in the M-D plot illustrates the increasing gene regulation at the end of the MEP pathway. (b) Similar M-D plot and corresponding enzyme names in the context of the terpene biosynthetic pathways. Refer to for corresponding gene IDs of enzymes. Enzyme abbreviations for MEP pathway (left to right): DXS (DOXP synthase); DXR (DXP reductoisomerase); CMS (2-C-methyl-d-erythritol 4-phosphate cytidylyltransferase); CMK (4-diphosphocytidyl-2-C-methyl-d-erythritol kinase); MCS (2-C-methyl-d-erythritol 2,4-cyclodiphosphate synthase); HDS (HMB-PP synthase); HDR (HMB-PP reductase), MVA pathway (left to right): ACAT (acetyl-coenzyme A acetyltransferase); HMGS (HMG-CoA synthase); HMGR (HMG-CoA reductase); MK (mevalonate-5-kinase); PMK (phosphomevalonate kinase); MVD (mevalonate-5-pyrophosphate decarboxylase); IPPI (isopentenyl diphosphate isomerase); GPPS (GPP synthase), Hexanoate pathway (left to right): FAD (fatty acid desaturase); LOX (lipoxygenase); HPL (hydroperoxide lyase); ALDH (aldehyde dehydrogenase); AAE (acyl activating enzyme); PKS (polyketide synthase); OAC (olivetolic acid cyclase), Cannabinoid pathway: APT (aromatic prenyl transferase); THCAS (THCA synthase); CBDAS (CBDA synthase), Terpene pathway (top to bottom): MYS (myrcene synthase); LS (limonene synthase); FPPS (Farnesyl diphosphate synthase); αHS (α-humulene synthase); NES1 (nerolidol synthase); GAS (Germacrene A synthase); GGPPS (geranylgeranyl diphosphate synthase). Metabolite abbreviations in numeric and alphabetical order: AcCoA (Acetyl co-enzyme A); AcAcCoA (Acetoacetyl CoA); ADP (adenosine diphosphate); ATP (adenosine triphosphate); CBDA (cannabidiolic acid); CBGA (cannabigerolic acid); CDP-ME (4-diphosphocytidyl-2-C-methylerythritol); CDP-MEP (4-diphosphocytidyl-2-C-methyl-d-erythritol 2-phosphate); CoA (coenzyme A); DMAP (Dimethylallyl pyrophosphate); DXOP (deoxyxylulose 5-phosphate); FA (fatty acids); Fdox (oxidized ferredoxin); Fdred- (reduced ferredoxin); FPP (Farnesyl diphosphate); G3P (glyceraldehyde-3-phosphate); GGPP (geranylgeranyl diphosphate); GPP (geranyl diphosphate); Hex-CoA (hexanoyl-CoA); HMB-PP ([E]-4-Hydroxy-3-methyl-but-2-enyl pyrophosphate); HMG-CoA (3-hydroxy-3-methylglutaryl-CoA); IPP (isopentenyl diphosphate); MEcPP (2-C-methyl-d-erythritol 2,4-cyclodiphosphate); MEP (2-C-methyl-d-erythritol 4-phosphate); MVA (mevalonate); MVA-5p (mevalonate-5-phosphate); MVA-5p (mevalonate-5-diphosphate); NADP+ (Nicotinamide adenine dinucleotide phosphate); NADPH (reduced nicotinamide adenine dinucleotide phosphate); OA (olivetolic acid); Pyr (pyruvate); TOD-CoA (trans octadecenoyl CoA); THCA (tetrahydrocannabinolic acid).
